Preventive Mechanism of Lycopene on Intestinal Toxicity Caused by Cyclophosphamide Chemotherapy in Mice by Regulating TLR4-MyD88/TRIF-TRAF6 Signaling Pathway and Gut-Liver Axis
Preventive Mechanism of Lycopene on Intestinal Toxicity Caused by Cyclophosphamide Chemotherapy in Mice by Regulating TLR4-MyD88/TRIF-TRAF6 Signaling Pathway and Gut-Liver Axis. Xiao Pan, et al. Nutrients. 2022 Nov;14(21):4467. PMC9655337, F6

Preventive mechanism of lycopene on intestinal toxicity caused by cyclophosphamide chemotherapy in mice by regulating TLR4-MyD88/TRIF-TRAF6 signaling pathway and gut-liver axis. The blue arrows show the effect of CYC treatment, and the red arrows show the effect of LP treatment on CYC mice. ↑: up-regulation; ↓: down-regulation.

Candidate Homo sapiens genes, from OCR of the figure and alias matching: TNF, TLR4, MYD88, TRAF6
Candidate Mus musculus genes, from OCR of the figure and alias matching: Tnf, Tlr4, Myd88, Traf6
